Category: Arsenic Induced Polyneuropathy
Organism: Homo sapiens
Source: DisGeNet, disease

Members (61):
1. AKAP9, AQP9, AS3MT, ATXN7, CCL20, CCL3L1, CCL4, CCRL2, CD44, CD83, CRP, CXCL2, CXCL3, ERCC1, ERCC3, ERCC4, GADD45B, GOLGA4, HSPA1B, ID2, IER3, IL1A, IL1B, IL1RN, INPP5A, KCNJ2, KRT10, MINPP1, MT1A, MTHFR, N4BP2L2, NDUFB8, NR4A2, PDE4B, PELI1, PFKFB3, PIAS1, PNP, PTX3, RFX3, RGS1, RUFY3, SFPQ, SKIL, SOD2, SOX18, SRP68, SSBP1, TAF1D, TNF
2. TNFAIP6, TNIK, TP53, TRA2A, TRAPPC10, UBE2E1, USO1, USP13, ZFAND6, ZNF267, ZNF331